# Urea-1,3-dicarboxylate <=> Urea-1-carboxylate + CO2
KEGG reaction R12334

Equation
Urea-1,3-dicarboxylate <=> Urea-1-carboxylate + CO2

Compounds
* CO2 (C00011, CO2)
* Urea-1-carboxylate (C01010, C2H4N2O3)
* Urea-1,3-dicarboxylate (C22085, C3H4N2O5)

Substrate-product pairs
* Urea-1-carboxylate / Urea-1,3-dicarboxylate (RC00378)

Pathways
* Atrazine degradation (map00791)
* Metabolic pathways (map01100)
* Microbial metabolism in diverse environments (map01120)

Comment
* unclear reaction
